ZNF669: pathway-derived functional interactions
Reactome functional interaction network. Organism: Homo sapiens.

- ZNF669 is acted on by [expression control] JUN.